RHEA:87635: a long-chain fatty acyl-CoA + malonyl-CoA + H(+) = a long-chain 3-oxo-fatty acyl-CoA + CO2 + CoA

Left side:
- a long-chain fatty acyl-CoA [long-chain fatty acyl-CoA(4−)]: CHEBI:83139; formula C22H31N7O17P3SR, charge -4; SMILES *C(=O)SCCNC(=O)CCNC(=O)[C@H](O)C(C)(C)COP(=O)([O-])OP(=O)([O-])OC[C@H]1O[C@@H](n2cnc3c(N)ncnc32)[C@H](O)[C@@H]1OP(=O)([O-])[O-]
- malonyl-CoA [malonyl-CoA(5−)]: CHEBI:57384; formula C24H33N7O19P3S, charge -5; SMILES CC(C)(COP(=O)([O-])OP(=O)([O-])OC[C@H]1O[C@@H](n2cnc3c(N)ncnc32)[C@H](O)[C@@H]1OP(=O)([O-])[O-])[C@@H](O)C(=O)NCCC(=O)NCCSC(=O)CC(=O)[O-]
- H(+) [hydron]: CHEBI:15378; formula H, charge 1; SMILES [H+]
Right side:
- a long-chain 3-oxo-fatty acyl-CoA [long-chain 3-oxo-fatty acyl-CoA(4−)]: CHEBI:136758; formula C24H33N7O18P3SR, charge -4; SMILES *C(=O)CC(=O)SCCNC(=O)CCNC(=O)[C@H](O)C(C)(C)COP(=O)([O-])OP(=O)([O-])OC[C@H]1O[C@@H](n2cnc3c(N)ncnc32)[C@H](O)[C@@H]1OP(=O)([O-])[O-]
- CO2 [carbon dioxide]: CHEBI:16526; formula CO2, charge 0; SMILES O=C=O
- CoA [coenzyme A(4−)]: CHEBI:57287; formula C21H32N7O16P3S, charge -4; SMILES CC(C)(COP(=O)([O-])OP(=O)([O-])OC[C@H]1O[C@@H](n2cnc3c(N)ncnc32)[C@H](O)[C@@H]1OP(=O)([O-])[O-])[C@@H](O)C(=O)NCCC(=O)NCCS
Status: approved, chemically balanced.
Specific form of: an acyl-CoA + malonyl-CoA + H(+) = a 3-oxoacyl-CoA + CO2 + CoA (RHEA:50252)
General form of 21 reaction(s):
- hexadecanoyl-CoA + malonyl-CoA + H(+) = 3-oxooctadecanoyl-CoA + CO2 + CoA (RHEA:35315)
- octadecanoyl-CoA + malonyl-CoA + H(+) = 3-oxoeicosanoyl-CoA + CO2 + CoA (RHEA:35319)
- eicosanoyl-CoA + malonyl-CoA + H(+) = 3-oxodocosanoyl-CoA + CO2 + CoA (RHEA:35327)
- (6Z,9Z,12Z)-octadecatrienoyl-CoA + malonyl-CoA + H(+) = 3-oxo-(8Z,11Z,14Z)-eicosatrienoyl-CoA + CO2 + CoA (RHEA:35379)
- (6Z,9Z,12Z,15Z)-octadecatetraenoyl-CoA + malonyl-CoA + H(+) = 3-oxo-(8Z,11Z,14Z,17Z)-eicosatetraenoyl-CoA + CO2 + CoA (RHEA:35391)
- (5Z,8Z,11Z,14Z)-eicosatetraenoyl-CoA + malonyl-CoA + H(+) = (7Z,10Z,13Z,16Z)-3-oxodocosatetraenoyl-CoA + CO2 + CoA (RHEA:36475)
- (7Z,10Z,13Z,16Z)-docosatetraenoyl-CoA + malonyl-CoA + H(+) = (9Z,12Z,15Z,18Z)-3-oxotetracosatetraenoyl-CoA + CO2 + CoA (RHEA:36479)
- (5Z,8Z,11Z,14Z,17Z)-eicosapentaenoyl-CoA + malonyl-CoA + H(+) = 3-oxo-(7Z,10Z,13Z,16Z,19Z)-docosapentaenoyl-CoA + CO2 + CoA (RHEA:36483)
- (7Z,10Z,13Z,16Z,19Z)-docosapentaenoyl-CoA + malonyl-CoA + H(+) = (9Z,12Z,15Z,18Z,21Z)-3-oxotetracosapentaenoyl-CoA + CO2 + CoA (RHEA:36491)
- (9Z,12Z)-octadecadienoyl-CoA + malonyl-CoA + H(+) = (11Z,14Z)-3-oxoicosa-11,14-dienoyl-CoA + CO2 + CoA (RHEA:36503)
- docosanoyl-CoA + malonyl-CoA + H(+) = 3-oxotetracosanoyl-CoA + CO2 + CoA (RHEA:36507)
- (9Z)-octadecenoyl-CoA + malonyl-CoA + H(+) = 3-oxo-(11Z)-eicosenoyl-CoA + CO2 + CoA (RHEA:36511)
- (9Z,12Z,15Z)-octadecatrienoyl-CoA + malonyl-CoA + H(+) = (11Z,14Z,17Z)-3-oxoeicosatrienoyl-CoA + CO2 + CoA (RHEA:36523)
- (11Z)-eicosenoyl-CoA + malonyl-CoA + H(+) = 3-oxo-(13Z)-docosenoyl-CoA + CO2 + CoA (RHEA:36527)
- (4Z,7Z,10Z,13Z,16Z,19Z)-docosahexaenoyl-CoA + malonyl-CoA + H(+) = 3-oxo-(6Z,9Z,12Z,15Z,18Z,21Z)-tetracosahexaenoyl-CoA + CO2 + CoA (RHEA:36943)
- (11Z,14Z,17Z)-eicosatrienoyl-CoA + malonyl-CoA + H(+) = 3-oxo-(13Z,16Z,19Z)-docosatrienoyl-CoA + CO2 + CoA (RHEA:37003)
- (8Z,11Z,14Z,17Z)-eicosatetraenoyl-CoA + malonyl-CoA + H(+) = 3-oxo-(10Z,13Z,16Z,19Z)-docosatetraenoyl-CoA + CO2 + CoA (RHEA:37007)
- (8Z,11Z,14Z)-eicosatrienoyl-CoA + malonyl-CoA + H(+) = 3-oxo-(10Z,13Z,16Z)-docosatrienoyl-CoA + CO2 + CoA (RHEA:37091)
- tetradecanoyl-CoA + malonyl-CoA + H(+) = 3-oxohexadecanoyl-CoA + CO2 + CoA (RHEA:39167)
- (9Z)-hexadecenoyl-CoA + malonyl-CoA + H(+) = 3-oxo-(11Z)-octadecenoyl-CoA + CO2 + CoA (RHEA:39675)
- (11Z)-octadecenoyl-CoA + malonyl-CoA + H(+) = 3-oxo-(13Z)-eicosenoyl-CoA + CO2 + CoA (RHEA:39679)

Literature: PMID:12371743, PMID:20937905, PMID:19763486
